Automatic matches of the figure's words to Homo sapiens gene names (unchecked): BRIP1, BRCA2, RAD51C, PALB2, ERCC4, UBE2T, USP1

Caption: FA/BRCA DNA damage response pathway. Following DNA damage, the proteins represented by A, B, C, E, F, G, L and M form the core complex, which is required for ubiquitination of the I and D2 proteins, which are in turn required for the downstream complex of D2-ubi, I-ubi, and D1/BRCA2, J/BRIP1, N/PALB2, BRCA1, O/RAD51C, P/SLX4, Q/ERCC4, and BRCA1 to form DNA repair foci. Only BRCA1 has not yet been proven to be a Fanconi gene. Adapted from Shimamura and Alter [].Reprinted from Blood Reviews, Volume 24/Edition 3, Shimamura A, Alter BP, Pathophysiology and management of inherited bone marrow failure syndromes, Pages 101-22, 2010, with permission from Elsevier.
Paper: Fanconi anemia and the development of leukemia. Blanche P. Alter. Best Pract Res Clin Haematol. ;27(0):214-221. PMC4254647, F3
Pathway figure: FA/BRCA DNA damage response pathway
